MNXR183598: reaction in the MetaNetX namespace

Reaction: citrate (MNXM1107752) + ATP (MNXM3) + N3-oct-2-enoyl-N3-hydroxy-1,3-diaminopropane (MNXM818911) = diphosphate (MNXM11) + H(+) (MNXM1) + AMP (MNXM728294) + N1-citryl-N3-oct-2-enoyl-N3-hydroxy-1,3-diaminopropane (MNXM818910)
Mass and charge balanced.
EC numbers: 6.3.2; 6.3.2.-

The same reaction in each source database:
- MetaCyc RXN-19516: N3-oct-2-enoyl-N3-hydroxy-1,3-diaminopropane + citrate + ATP => N1-citryl-N3-oct-2-enoyl-N3-hydroxy-1,3-diaminopropane + AMP + diphosphate + H+
- ModelSEED rxn40655: ATP + Citrate + N3-oct-2-enoyl-N3-hydroxy-1,3-diaminopropane = PPi + AMP + 2 H+ + N1-citryl-N3-oct-2-enoyl-N3-hydroxy-1,3-diaminopropane
